Ca(2+)(in) = Ca(2+)(out)
Rhea reaction RHEA:29671 (part 2 of 2)

Left side:
- Ca(2+) [calcium(2+)] (inside): CHEBI:29108; formula Ca, charge 2; SMILES [Ca+2]
Right side:
- Ca(2+) [calcium(2+)] (outside): CHEBI:29108; formula Ca, charge 2; SMILES [Ca+2]
Reaction SMILES (left to right): [Ca+2]>>[Ca+2]
Status: approved, transport across a membrane, chemically balanced.
Cross-references: Reactome R-HSA-139854.3; Reactome R-HSA-139855.3; Reactome R-HSA-169683.7; Reactome R-HSA-2089943.3; Reactome R-HSA-210420.4; Reactome R-HSA-2534359.2; Reactome R-HSA-265645.2; Reactome R-HSA-2685505.3; Reactome R-HSA-2855020.4; Reactome R-HSA-3295579.4; Reactome R-HSA-399712.5; Reactome R-HSA-418309.2; Reactome R-HSA-426223.2; Reactome R-HSA-432164.5; Reactome R-HSA-434798.2; Reactome R-HSA-4420052.3; Reactome R-HSA-451311.3; Reactome R-HSA-5577213.10; Reactome R-HSA-622326.4; Reactome R-HSA-629595.4; Reactome R-HSA-8949145.2; Reactome R-HSA-8949178.2; Reactome R-HSA-9659515.2; Reactome R-HSA-9663785.2; Reactome R-HSA-9701055.2; Reactome R-HSA-9701141.2; Reactome R-HSA-9706720.2; Reactome R-HSA-9717215.2; Reactome R-HSA-9754616.2; Reactome R-HSA-9858800.1; Reactome R-HSA-9905934.1; EcoCyc TRANS-RXN-144; MetaCyc TRANS-RXN-144

- Neurospora crassa (strain ATCC 24698 / 74-OR23-1A / CBS 708.71 / DSM 1257 / FGSC 987): mcu, Calcium uniporter protein, mitochondrial (Q7S4I4; experimental; PMID:29954988)
- Octopus bimaculoides (California two-spotted octopus): OCBIM_22006518mg, Chemotactile receptor for terpenes 1 (A0A0L8FVQ9; experimental; PMID:37045920, PMID:40532695)
- Oryctolagus cuniculus (Rabbit): TRPC5, Short transient receptor potential channel 5 (O62852; experimental; PMID:9687496); TMEM109, Voltage-gated monoatomic cation channel TMEM109 (O77751; experimental; PMID:21381722); CACNA1S, Voltage-dependent L-type calcium channel subunit alpha-1S (P07293; experimental; PMID:15201141, PMID:25548159, PMID:27621462, PMID:29078335, PMID:29467163, PMID:9465115); RYR1, Ryanodine receptor 1 (P11716; experimental; PMID:12732639, PMID:22036948, PMID:26245150, PMID:27662087); CACNA1C, Voltage-dependent L-type calcium channel subunit alpha-1C (P15381; experimental; PMID:15615847, PMID:17525370, PMID:21127204, PMID:2169433, PMID:22649239, PMID:22928916, PMID:23145875, PMID:2474130, PMID:25548159, PMID:29363593, PMID:8232554, PMID:9278523, PMID:9502794); CACNA1A, Voltage-dependent P/Q-type calcium channel subunit alpha-1A (P27884; experimental; PMID:11055992); RYR2, Ryanodine receptor 2 (P30957; by similarity); CACNA1E, Voltage-dependent R-type calcium channel subunit alpha-1E (Q02343; by similarity); CACNA1B, Voltage-dependent N-type calcium channel subunit alpha-1B (Q05152; experimental; PMID:8386525); CNGA2, Cyclic nucleotide-gated channel alpha-2 (Q28718; by similarity); Trpv1, Transient receptor potential cation channel subfamily V member 1 (Q6RX08; experimental; PMID:14996838); RYR3, Ryanodine receptor 3 (Q9TS33; experimental; PMID:12471029, PMID:9305876, PMID:9614063); VDAC1, Non-selective voltage-gated ion channel VDAC1 (Q9TT15; by similarity); TRPC1, Short transient receptor potential channel 1 (Q9TUN9; by similarity); Trpv5, Transient receptor potential cation channel subfamily V member 5 (Q9XSM3; experimental; PMID:10085067, PMID:11035011, PMID:12574114, PMID:29323279)
- Oryza sativa subsp. japonica (Rice): HKT2, Cation transporter HKT2;4 (Q8L4K5; experimental; PMID:20351263, PMID:21610181)
- Rattus norvegicus (Rat): Cngb1, Cyclic nucleotide-gated channel beta-1 (A0A8I5ZN27; experimental; PMID:9878057); Ryr2, Ryanodine receptor 2 (B0LPN4; by similarity); Tmem150c, Transmembrane protein 150C (B5DFH9; by similarity); Tmem63c, Osmosensitive cation channel TMEM63C (D3ZNF5; by similarity); Trpm2, Transient receptor potential cation channel subfamily M member 2 (E9PTA2; experimental; PMID:11804595, PMID:19454650); Ryr1, Ryanodine receptor 1 (F1LMY4; experimental; PMID:11316255); Trpc4, Short transient receptor potential channel 4 (O35119; experimental; PMID:11713258); Asic3, Acid-sensing ion channel 3 (O35240; experimental; PMID:11120882); Trpv1, Transient receptor potential cation channel subfamily V member 1 (O35433; experimental; PMID:11140687, PMID:12095983, PMID:12194871, PMID:14523239, PMID:9349813); Cacna1g, Voltage-dependent T-type calcium channel subunit alpha-1G (O54898; experimental; PMID:11073957, PMID:9495342); Chrna3, Neuronal acetylcholine receptor subunit alpha-3 (P04757; curator inference; PMID:22250215); Chrna4, Neuronal acetylcholine receptor subunit alpha-4 (P09483; experimental; PMID:22593584, PMID:9882698); Chrna2, Neuronal acetylcholine receptor subunit alpha-2 (P12389; by similarity); Chrnb2, Neuronal acetylcholine receptor subunit beta-2 (P12390; experimental; PMID:9882698); Chrnb3, Neuronal acetylcholine receptor subunit beta-3 (P12391; by similarity); Chrnb4, Neuronal acetylcholine receptor subunit beta-4 (P12392; by similarity); Gria1, Glutamate receptor 1 (P19490; experimental; PMID:11773314, PMID:1709304); Gria2, Glutamate receptor 2 (P19491; experimental; PMID:11773314, PMID:1653450); Gria3, Glutamate receptor 3 (P19492; experimental; PMID:1709304); Gria4, Glutamate receptor 4 (P19493; experimental; PMID:1370372); Chrna5, Neuronal acetylcholine receptor subunit alpha-5 (P20420; by similarity); Cacna1c, Voltage-dependent L-type calcium channel subunit alpha-1C (P22002; experimental; PMID:15140941, PMID:15170217, PMID:1648941); Grik1, Glutamate receptor ionotropic, kainate 1 (P22756; experimental; PMID:11425885, PMID:12873388); Cacna1d, Voltage-dependent L-type calcium channel subunit alpha-1D (P27732; experimental; PMID:17050707); Itpr1, Inositol 1,4,5-trisphosphate-gated calcium channel ITPR1 (P29994; experimental; PMID:22547632, PMID:36376291); Itpr2, Inositol 1,4,5-trisphosphate-gated calcium channel ITPR2 (P29995; experimental; PMID:10620513, PMID:23019322); Grin1, Glutamate receptor ionotropic, NMDA 1 (P35439; experimental; PMID:1350383, PMID:1388270, PMID:1834949, PMID:8428958); Htr3a, 5-hydroxytryptamine receptor 3A (P35563; by similarity); Grik2, Glutamate receptor ionotropic, kainate 2 (P42260; experimental; PMID:7678465, PMID:7681676); Grik3, Glutamate receptor ionotropic, kainate 3 (P42264; by similarity); Chrna6, Neuronal acetylcholine receptor subunit alpha-6 (P43143; experimental; PMID:21325521); Chrna9, Neuronal acetylcholine receptor subunit alpha-9 (P43144; experimental; PMID:10713500, PMID:11248107, PMID:12117536); P2rx1, P2X purinoceptor 1 (P47824; experimental; PMID:7523951); P2rx2, P2X purinoceptor 2 (P49653; experimental; PMID:10440098, PMID:8961184); P2rx3, P2X purinoceptor 3 (P49654; experimental; PMID:10440098); P2rx4, P2X purinoceptor 4 (P51577; experimental; PMID:8622997); P2rx5, P2X purinoceptor 5 (P51578; by similarity); P2rx6, P2X purinoceptor 6 (P51579; by similarity); Cacna1a, Voltage-dependent P/Q-type calcium channel subunit alpha-1A (P54282; by similarity); Asic1, Acid-sensing ion channel 1 (P55926; experimental; PMID:11448963, PMID:9062189); Panx1, Pannexin-1 (P60570; by similarity); Panx3, Pannexin-3 (P60572; by similarity); Cnga2, Cyclic nucleotide-gated channel alpha-2 (Q00195; experimental; PMID:9878057); Grin2a, Glutamate receptor ionotropic, NMDA 2A (Q00959; experimental; PMID:11160393, PMID:11929923, PMID:1350383, PMID:14602821, PMID:30500536); Grin2b, Glutamate receptor ionotropic, NMDA 2B (Q00960; experimental; PMID:11929923, PMID:19910922, PMID:21677647, PMID:24607230, PMID:24876489, PMID:27135925, PMID:7524561); Grin2c, Glutamate receptor ionotropic, NMDA 2C (Q00961; experimental; PMID:1350383, PMID:8428958); Cacna1b, Voltage-dependent N-type calcium channel subunit alpha-1B (Q02294; experimental; PMID:10938268, PMID:1317580, PMID:23699505); Cacna1s, Voltage-dependent L-type calcium channel subunit alpha-1S (Q02485; experimental; PMID:20101487); Chrna7, Neuronal acetylcholine receptor subunit alpha-7 (Q05941; experimental; PMID:17510177); Cacna1e, Voltage-dependent R-type calcium channel subunit alpha-1E (Q07652; experimental; PMID:8388125); Piezo1, Piezo-type mechanosensitive ion channel component 1 (Q0KL00; by similarity); Trpm1, Transient receptor potential cation channel subfamily M member 1 (Q2WEA5; by similarity); Calhm5, Calcium homeostasis modulator protein 5 (Q5FWS4; by similarity); Tmco1, Calcium load-activated calcium channel (Q5I0H4; by similarity); Orai1, Calcium release-activated calcium channel protein 1 (Q5M848; physiological direction right-to-left; by similarity); Cldn19, Claudin-19 (Q5QT56; by similarity); Grid1, Glutamate receptor ionotropic, delta-1 (Q62640; by similarity); Grin2d, Glutamate receptor ionotropic, NMDA 2D (Q62645; experimental; PMID:23625947, PMID:7512349); Cnga1, Cyclic nucleotide-gated channel alpha-1 (Q62927; by similarity); Grid2, Glutamate receptor ionotropic, delta-2 (Q63226; by similarity); Itpr3, Inositol 1,4,5-trisphosphate-gated calcium channel ITPR3 (Q63269; by similarity); Cnga4, Cyclic nucleotide-gated channel alpha-4 (Q64359; experimental; PMID:9208862, PMID:9878057); P2rx7, P2X purinoceptor 7 (Q64663; experimental; PMID:8614837); Catsper2, Cation channel sperm-associated protein 2 (Q6AXP6; by similarity); Orai3, Protein orai-3 (Q6AXR8; physiological direction right-to-left; by similarity); Tmem109, Voltage-gated monoatomic cation channel TMEM109 (Q6AYQ4; by similarity); Trpa1, Transient receptor potential cation channel subfamily A member 1 (Q6RI86; experimental; PMID:14712238, PMID:18775987); Trpm8, Transient receptor potential cation channel subfamily M member 8 (Q8R455; experimental; PMID:11882888); Grin3b, Glutamate receptor ionotropic, NMDA 3B (Q8VHN2; experimental; PMID:11823786); Cldn16, Claudin-16 (Q91Y55; experimental; PMID:15496416); Trpm7, Transient receptor potential cation channel subfamily M member 7 (Q925B3; by similarity); Cacna1h, Voltage-dependent T-type calcium channel subunit alpha-1H (Q9EQ60; experimental; PMID:11073957); Cnga3, Cyclic nucleotide-gated channel alpha-3 (Q9ER33; by similarity); Trpv4, Transient receptor potential cation channel subfamily V member 4 (Q9ERZ8; experimental; PMID:11081638); Trpv5, Transient receptor potential cation channel subfamily V member 5 (Q9JIP0; experimental; PMID:10875938); Htr3b, 5-hydroxytryptamine receptor 3B (Q9JJ16; by similarity); Chrna10, Neuronal acetylcholine receptor subunit alpha-10 (Q9JLB5; experimental; PMID:11248107, PMID:12117536); Trpc3, Short transient receptor potential channel 3 (Q9JMI9; by similarity); Trpc1, Short transient receptor potential channel 1 (Q9QX01; by similarity); Trpv6, Transient receptor potential cation channel subfamily V member 6 (Q9R186; experimental; PMID:10428857, PMID:11287959, PMID:27296226, PMID:28878326); Grin3a, Glutamate receptor ionotropic, NMDA 3A (Q9R1M7; experimental; PMID:11160393, PMID:11823786, PMID:11929923, PMID:18003876); Trpc2, Short transient receptor potential channel 2 (Q9R283; by similarity); Tpcn1, Two pore calcium channel protein 1 (Q9WTN5; physiological direction right-to-left; by similarity); Trpv2, Transient receptor potential cation channel subfamily V member 2 (Q9WUD2; experimental; PMID:10201375, PMID:15249591); Cacna1i, Voltage-dependent T-type calcium channel subunit alpha-1I (Q9Z0Y8; experimental; PMID:11073957); Vdac1, Non-selective voltage-gated ion channel VDAC1 (Q9Z2L0; experimental; PMID:11485562)
- Tribolium castaneum (Red flour beetle): MCU, Calcium uniporter protein, mitochondrial (D6WIX5; experimental; PMID:32667285, PMID:32841658)
- Xenopus laevis (African clawed frog): grin1, Glutamate receptor ionotropic, NMDA 1 (A0A1L8F5J9; experimental; PMID:16214956, PMID:19524674); grin2b, Glutamate receptor ionotropic, NMDA 2B (A7XY94; experimental; PMID:18177891, PMID:25008524, PMID:28232581); grin2a, Glutamate receptor ionotropic, NMDA 2A (B7ZSK1; experimental; PMID:28232581); grik2, Glutamate receptor ionotropic, kainate 2 (Q91755; by similarity)
- Aspergillus nidulans (strain FGSC A4 / ATCC 38163 / CBS 112.46 / NRRL 194 / M139) (Emericella nidulans): mscA, Mechanosensitive ion channel protein A (A0A1U8QQY7; curator inference; PMID:35941834); mscB, Mechanosensitive ion channel protein BA (A0A1U8QVI3; curator inference; PMID:35941834)
- Bacillus subtilis (strain 168): calJ, pH-sensitive calcium channel (O31539; curator inference; PMID:24904158, PMID:30930064, PMID:36948481)
- Canis lupus familiaris (Dog) (Canis familiaris): TMCO1, Calcium load-activated calcium channel (A0A8I3PI99; by similarity); CNGA1, Cyclic nucleotide-gated channel alpha-1 (Q28279; by similarity); GRIN1, Glutamate receptor ionotropic, NMDA 1 (Q5R1P0; by similarity); GRIN2B, Glutamate receptor ionotropic, NMDA 2B (Q5R1P3; by similarity); TRPV1, Transient receptor potential cation channel subfamily V member 1 (Q697L1; by similarity); CNGB3, Cyclic nucleotide-gated channel beta-3 (Q8MJD7; by similarity); CLDN2, Claudin-2 (Q95KM6; by similarity)
- Capra hircus (Goat): TMEM63A, Mechanosensitive cation channel TMEM63A (A0A452G813; by similarity)
- Carassius auratus (Goldfish): chrna3, Neuronal acetylcholine receptor subunit alpha-3 (P18845; by similarity); chrnb2, Neuronal acetylcholine receptor subunit beta-2 (P19370; by similarity)
- Danio rerio (Zebrafish) (Brachydanio rerio): trpm2, Transient receptor potential cation channel subfamily M member 2 (A0A0R4IMY7; by similarity); grik2, Glutamate receptor ionotropic, kainate 2 (A0A2R8QF68; by similarity); tpcn2, Two pore channel protein 2 (A0JMD4; physiological direction right-to-left; by similarity); calhm5.1, Calcium homeostasis modulator protein 5 (A4FUN9; by similarity); tmc2a, Transmembrane channel-like protein 2-A (E7FFT2; by similarity); tmc1, Transmembrane channel-like protein 1 (F1QFU0; by similarity); p2rx4a, P2X purinoceptor 4a (F8W463; by similarity); mcu, Calcium uniporter protein, mitochondrial (Q08BI9; by similarity); grid2, Glutamate receptor ionotropic, delta-2 (Q68Y21; by similarity); pkd2, Polycystin-2 (Q6IVV8; by similarity); asic1c, Acid-sensing ion channel 1C (Q708S6; by similarity); asic1a, Acid-sensing ion channel 1A (Q708S7; by similarity); asic1b, Acid-sensing ion channel 1B (Q708S8; by similarity); tmem63c, Osmosensitive cation channel TMEM63C (X1WEM4; by similarity)
- Gorilla gorilla gorilla (Western lowland gorilla): TAS2R14, Taste receptor type 2 member 14 (Q645Z2; by similarity)
- Macaca fascicularis (Crab-eating macaque) (Cynomolgus monkey): GRIK3, Glutamate receptor ionotropic, kainate 3 (Q38PU2; by similarity); GRIK2, Glutamate receptor ionotropic, kainate 2 (Q38PU3; by similarity); GRIK1, Glutamate receptor ionotropic, kainate 1 (Q38PU4; by similarity); GRIA4, Glutamate receptor 4 (Q38PU5; by similarity); GRIA3, Glutamate receptor 3 (Q38PU6; by similarity); GRIA2, Glutamate receptor 2 (Q38PU7; by similarity); GRIA1, Glutamate receptor 1 (Q38PU8; by similarity); MCOLN1, Mucolipin-1 (Q60HE8; by similarity)
- Macaca mulatta (Rhesus macaque): TAS2R14, Taste receptor type 2 member 14 (Q645T2; by similarity); CHRNA7, Neuronal acetylcholine receptor subunit alpha-7 (Q866A2; by similarity)
- Mesocricetus auratus (Golden hamster): CACNA1D, Voltage-dependent L-type calcium channel subunit alpha-1D (Q99244; by similarity)
- Mustela putorius furo (European domestic ferret) (Mustela furo): CHRNA4, Neuronal acetylcholine receptor subunit alpha-4 (Q19AE6; by similarity)
- Opsanus tau (Oyster toadfish) (Gadus tau): asic1, Acid-sensing ion channel 1 (Q7T1N4; by similarity)
- Oryzias latipes (Japanese rice fish) (Japanese killifish): CALHM1, Calcium homeostasis modulator 1 (H2MCM1; by similarity)
- Ovis aries (Sheep): VDAC1, Non-selective voltage-gated ion channel VDAC1 (A0A6P7EFR0; by similarity)
- Pan paniscus (Pygmy chimpanzee) (Bonobo): TAS2R14, Taste receptor type 2 member 14 (Q646D9; by similarity)
- Pan troglodytes (Chimpanzee): GRIN2A, Glutamate receptor ionotropic, NMDA 2A (Q5IS45; by similarity); CHRNA5, Neuronal acetylcholine receptor subunit alpha-5 (Q5IS51; by similarity); CHRNA2, Neuronal acetylcholine receptor subunit alpha-2 (Q5IS52; by similarity); CHRNB3, Neuronal acetylcholine receptor subunit beta-3 (Q5IS75; by similarity); CHRNA6, Neuronal acetylcholine receptor subunit alpha-6 (Q5IS76; by similarity); CHRNA4, Neuronal acetylcholine receptor subunit alpha-4 (Q5IS77; by similarity); TAS2R14, Taste receptor type 2 member 14 (Q646B7; by similarity)
- Papio hamadryas (Hamadryas baboon): TAS2R14, Taste receptor type 2 member 14 (Q646F4; by similarity)
- Pongo abelii (Sumatran orangutan) (Pongo pygmaeus abelii): GRIA2, Glutamate receptor 2 (Q5R4M0; by similarity); TMEM63A, Mechanosensitive cation channel TMEM63A (Q5R826; by similarity); CLDN10, Claudin-10 (Q5R8E5; by similarity); TMCO1, Calcium load-activated calcium channel (Q5R9B0; by similarity); PANX1, Pannexin-1 (Q5REE3; by similarity)
- Pongo pygmaeus (Bornean orangutan): TAS2R14, Taste receptor type 2 member 14 (Q645V2; by similarity)
- Sus scrofa (Pig): TMCO1, Calcium load-activated calcium channel (C5HGF3; by similarity); VDAC1, Non-selective voltage-gated ion channel VDAC1 (Q9MZ16; by similarity)
